# 3,6-dichloro-cis-1,2-dihydroxycyclohexa-3,5-diene:NAD+ oxidoreductase
KEGG reaction R05397

## Equation
3,6-Dichloro-cis-1,2-dihydroxycyclohexa-3,5-diene + NAD+ <=> 3,6-Dichlorocatechol + NADH + H+

## Compounds
* NAD+ (C00003, C21H28N7O14P2)
* NADH (C00004, C21H29N7O14P2)
* H+ (C00080, H)
* 3,6-Dichloro-cis-1,2-dihydroxycyclohexa-3,5-diene (C07093, C6H6Cl2O2)
* 3,6-Dichlorocatechol (C07094, C6H4Cl2O2)

## Substrate-product pairs
* NAD+ / NADH (RC00001)
* 3,6-Dichloro-cis-1,2-dihydroxycyclohexa-3,5-diene / 3,6-Dichlorocatechol (RC00057)

## Pathways
* Chlorocyclohexane and chlorobenzene degradation (map00361)
* Metabolic pathways (map01100)
* Microbial metabolism in diverse environments (map01120)
* Degradation of aromatic compounds (map01220)

## Enzymes
* chlorobenzene dihydrodiol dehydrogenase (EC 1.3.1.119)

## Orthologs
* cis-1,2-dihydrobenzene-1,2-diol/chlorobenzene dihydrodiol dehydrogenase (todD, tcbB, K16269)

## Comment
* cis-chlorobenzene dihydrodiol dehydrogenase, TcbB
